Pathway figure: Repressed (left) and activated (right) canonical HH signaling pathways
Paper: Aberrant Activation of the Hedgehog Signaling Pathway in Malignant Hematological Neoplasms. Chi Young Ok, et al. Am J Pathol. 2012 Jan;180(1):2-11. PMC3338341, Figure 1
Candidate Homo sapiens genes, from OCR of the figure and alias matching: SMO, DHH, IHH, SHH, GLI1, GSK3B, GLI2, GLI3, BCL2, CCND2, CCND1

Caption: Schematic diagram of repressed (left) and activated (right) canonical HH signaling pathways. In the absence of HH ligands, PTCH localizes to the primary cilium and prevents SMO from entering the cilium. This results in phosphorylation-dependent ubiquitination of GLI transcription factors, leading to either degradation and clearance from the cell (GLI1 and GLI2) or partial proteolysis of GLI3 to form a repressive form (GLI3R) lacking C-terminal activation domains. GLI3R enters into the nucleus, binds GLI binding consensus sequences, and represses transcription of HH target genes. In the presence of HH ligands (SHH, IHH, DHH), PTCH is internalized, allowing migration of uninhibited SMO to the primary cilium. This results in increased stability and nuclear accumulation of GLI transcription factors and transcription of HH target genes (GLI1, BCL2, PTCH, CCND2, CCND1, and ABCG2, among others).
